3-Oxo-Delta4-steroid
KEGG compound C00619

Properties:
  Formula: C19H28O
  Exact mass: 272.214
  Mol weight: 272.425

Reactions:
  3-Oxo-5beta-steroid + Acceptor <=> 3-Oxo-Delta4-steroid + Reduced acceptor (R02642, EC 1.3.99.6)
  3-Oxo-5alpha-steroid + Acceptor <=> 3-Oxo-Delta4-steroid + Reduced acceptor (R02643, EC 1.3.99.5)
  3-Oxo-Delta5-steroid <=> 3-Oxo-Delta4-steroid (R02644, EC 5.3.3.1)
  3-Oxo-5beta-steroid + NADP+ <=> 3-Oxo-Delta4-steroid + NADPH + H+ (R13168, EC 1.3.1.3)
  3-Oxo-5alpha-steroid + NADP+ <=> 3-Oxo-Delta4-steroid + NADPH + H+ (R13214, EC 1.3.1.22)

Comment:
  Generic compound in reaction hierarchy

Cross-references:
  PubChem: 3893
  ChEBI: 47909
  NIKKAJI: J80.581E
